RbsR regulon
Shewanella halifaxensis HAW-EB4, RegPrecise 3

Biological process: Ribose utilization
Effector: Ribose
Regulator family: LacI
Regulator locus tag: Shal_0583
Regulog: RbsR - Shewanellaceae
Regulator type: Transcription factor
Regulation mode: repressor
Size: 6 genes in 1 operons
Method: comparative genomics reconstruction; positions are relative to the first gene's start codon

Regulated operons:
Operon rbsD-rbsA-rbsC-rbsB-rbsK-rbsR
  Sites: ATATCGAAACGTTTCGATTA at -113 (score 6.2); TTATCGAAACGTTTCGATCG at -80 (score 6.3)
  rbsD (Shal_0578): D-ribose pyranase (D-ribose mutarotase) (EC 5.5.1.n1)
  rbsA (Shal_0579): Ribose ABC transport system, ATP-binding protein RbsA (TC 3.A.1.2.1)
  rbsC (Shal_0580): Ribose ABC transport system, permease protein RbsC (TC 3.A.1.2.1)
  rbsB (Shal_0581): Ribose ABC transport system, periplasmic ribose-binding protein RbsB (TC 3.A.1.2.1)
  rbsK (Shal_0582): Ribokinase (EC 2.7.1.15)
  rbsR (Shal_0583): Transcriptional repressor of ribose utilization, LacI family
